# TORC1 complex
Organism: Drosophila melanogaster
Complex Portal accession: CPX-2265

Serine/threonine protein kinase complex that regulates cellular metabolism, growth and survival in response to hormones, growth factors, nutrients, energy and stress signals. The complex can be inhibited by rapamycin.

Gene Ontology: protein serine/threonine kinase activity (GO:0004674); TORC1 complex (GO:0031931); TORC1 signaling (GO:0038202)

Components:
- mTor (Serine/threonine-protein kinase mTor, UniProt Q9VK45)
- Lst8 (Protein LST8 homolog, UniProt Q9W328)
- raptor (UniProt Q9W437)

EC: 2.7.11.1
Rhea reactions: RHEA:17989, RHEA:46608
Evidence: biological system reconstruction evidence based on inference from background scientific knowledge used in manual assertion (ECO:0005547)
References: PMID 22493059